Text mining of the figure suggests these Homo sapiens genes: GPI, DAP, GAPDH

Caption: The glycolysis reactions and the reactions of encapsulated enzymes (GDH + AAT) in erythrocyte. The following abbreviations are used: GLC—glucose; G6P—glucose-6-phosphate; F6P—fructose-6-phosphate; FDP—fructose-1,6-diphosphate; DAP—dihydroxyacetone phosphate; GAP—glyceraldehyde phosphate; 1,3-DPG—1,3-diphosphoglycerate; 2,3-DPG—2,3-diphosphoglycerate; 3-PG—3-phosphoglycerate; 2-PG—2-phosphoglycerate; PEP—phosphoenolpyruvate; PYR—pyruvate; LAC—lactate; NADP—nicotinamide adenine dinucleotide phosphate; GLU—glutamic acid; AKG—α-ketoglutarate; ALA—alanine; ATP—adenosine triphosphate; ADP—adenosine diphosphate; HK—hexokinase; GPI—glucose-6-phosphate isomerase; PFK—phosphofructokinase; ALD—aldolase; TPI—triosephosphate isomerase; GAPDH—glyceraldehyde phosphate dehydrogenase; PGK—phosphoglycerate kinase; PGM—phosphoglycerate mutase; ENO—enolase; PK—pyruvate kinase; LDH—lactate dehydrogenase; G6PDH—glucose-6-phosphate dehydrogenase; 6PGLDH—6-phosphogluconate dehydrogenase; GDH—glutamate dehydrogenase; AAT—alanine aminotransferase; PPP—pentose phosphate pathway; NH4+—ammonium ion.
Paper: Theoretical Analysis of the Built-in Metabolic Pathway Effect on the Metabolism of Erythrocyte-Bioreactors That Neutralize Ammonium. Evgeniy Protasov, et al. Metabolites. 2021 Jan;11(1):36. PMC7825432, F3
Pathway figure: Glycolysis reactions and the reactions of encapsulated enzymes (GDH + AAT) in erythrocyte
